Signaling pathways involved in TJ formation and modulation
Tight Junctions as a Key for Pathogens Invasion in Intestinal Epithelial Cells. Tracy Paradis, et al. Int J Mol Sci. 2021 Mar;22(5):2506. PMC7958858, F2

Signaling pathways involved in TJ formation and modulation. This scheme presents a non-exhaustive list of the different signaling pathways involved in the modulation of tight junctions of intestinal epithelial cells. Cytokines (CK). Janus kinase (JAK). Phosphoinositide-3-kinase (PI3K) and Myosin light chain kinase (MLCK) pathways: Phosphoinositide-dependent kinase-1 (PDK1), protein kinase B (Akt1), protein kinase G (PKG), Myosin light chain (MLC), Myosin light chain phosphatase (MLCP), LIM-kinase (LIMK), Ras homolog family member A (RhoA), Rho-associated coiled-coil containing protein kinase (ROCK), Ras-related C3 botulinum toxin substrate 1 (Rac1), Cell division control protein 42 homolog (Cdc42), p21-activated kinase 1 (PAK1), Partitioning defective 6 protein (Par6), Partitioning defective 3 protein (Par3), atypical protein kinase C (aPKC). Growth factor receptor-bound protein 2 (Grb2)/Mitogen-activated protein kinases (MAPK) pathway: Son of sevenless protein (SOS), Ras GTPase (Ras), Rapidly Accelerated Fibrosarcoma kinase (Raf), Mitogen-activated protein kinase kinases (MEKK, MKK), Extracellular signal-regulated kinase (ERK), c-Jun N-terminal kinase (JNK), Apoptosis signal-regulating kinase (Ask). IL-1 pathway: Myeloid differentiation primary response 88 (MYD88), interleukin-1 receptor-associated kinase (IRAK), Mitogen-activated protein kinase kinase kinase 7 (MAP3K7, also known as TAK1), TNF receptor-associated factor 6 (TRAF6), TGF-Beta Activated Kinase (TAB). Zonulin pathway: phospholipase C (PLC), Inositol trisphosphate (IP3), diacyl glycerol (DAG), protein kinase C (PKC), protein kinase A (PKA), Ca2+/calmodulin-dependent protein kinase (CamK), Reactive Oxygen Species (ROS), nuclear factor-kappa B (NF-κB), nuclear factor of kappa light polypeptide gene enhancer in B-cells inhibitor alpha (IκBα), I-κB-kinase (IKK), NF-κB Essential Modulator (NEMO), REL Proto-Oncogene, NF-κB Subunit (Rel). Tumor Necrosis Factor (TNF), Eph-like kinase 1 (Elk1), Activator protein 1 (AP-1), myocyte enhancer factor-2 (Mef-2), CCAAT-enhancer-binding protein homologous protein (CHOP).

Text mining of the figure suggests these Homo sapiens genes: GRB2, EGFR, CD14, RHOA, IRAK4, IRAK1, TRAF6, RELA, ATF2
